MYBL2 (MYB proto-oncogene like 2)
Homo sapiens, TRRUST v2

Content: regulatory links found by sentence-based text mining and checked by hand

Activated targets (1):
- MYC (MYC proto-oncogene, bHLH transcription factor): PMID 1594249

Targets, direction not stated (7):
- SP1 (Sp1 transcription factor): PMID 14613485
- PSG1 (pregnancy specific beta-1-glycoprotein 1): PMID 14613485
- COL1A1 (collagen type I alpha 1 chain): PMID 14613485
- CCNA1 (cyclin A1): PMID 11264176, 15922873
- CCND1 (cyclin D1): PMID 15922873
- NUCLEOLIN (nucleolin multifunctional protein): PMID 10660576
- MYBL2 (MYB proto-oncogene like 2): PMID 15922873
